7 reactions in ModelSEED biochemistry, ordered through shared intermediates.

1. rxn02498 | 12beta-hydroxysteroid:NADP+ 12-oxidoreductase | NADP + 3alpha,7alpha,12beta-Trihydroxy-5beta-cholanate <=> NADPH + H+ + 3alpha,7alpha-Dihydroxy-12-oxo-5beta-cholanate | EC 1.1.1.238; dG'0 2.2 +/- 0.4 kcal/mol (eQuilibrator)
2. rxn02013 | 3alpha,7alpha,12alpha-trihydroxy-5beta-cholanate:NADP+ 12-oxidoreductase | NADP + Cholate <=> NADPH + H+ + 3alpha,7alpha-Dihydroxy-12-oxo-5beta-cholanate | EC 1.1.1.176; dG'0 2.2 +/- 0.4 kcal/mol (eQuilibrator)
3. rxn04068 | Glycocholate amidohydrolase | H2O + Glycocholate <=> Glycine + Cholate | EC 3.5.1.24; dG'0 -2.5 +/- 0.6 kcal/mol (eQuilibrator)
4. rxn02012 | 3alpha,7alpha,12alpha-Trihydroxy-5beta-cholanate:NAD+ 7-oxidoreductase | NAD + Cholate <=> NADH + H+ + 3alpha,12alpha-Dihydroxy-7-oxo-5beta-cholanate | EC 1.1.1.159; dG'0 2.2 +/- 0.4 kcal/mol (eQuilibrator)
5. rxn21853 | 7beta-hydroxysteroid dehydrogenase | NADPH + H+ + 3alpha,12alpha-Dihydroxy-7-oxo-5beta-cholanate <=> NADP + Ursocholate | EC 1.1.1.201; dG'0 -2.2 +/- 0.4 kcal/mol (eQuilibrator)
6. rxn21854 | 3,7,12-trioxo-5beta-cholanate dehydrogenase | NAD + Cholate <=> NADH + H+ + 3-dehydrocholate | EC 1.1.1.-; dG'0 2.2 +/- 0.4 kcal/mol (eQuilibrator)
7. rxn21855 | 3beta-hydroxysteroid dehydrogenase | NADH + H+ + 3-dehydrocholate <=> NAD + isocholate | dG'0 -2.2 +/- 0.4 kcal/mol (eQuilibrator)

The MetaCyc pathway above is glycocholate metabolism (bacteria).
Classes: Bile Acid Degradation; Steroid Degradation; Fatty Acid and Lipid Degradation; Carboxylate Degradation; Degradation/Utilization/Assimilation